Pathway figure: Glucose and xylose metabolism pathway in recombinant Saccharomyces cerevisiae
Paper: Decreased Xylitol Formation during Xylose Fermentation in Saccharomyces cerevisiae Due to Overexpression of Water-Forming NADH Oxidase. Guo-Chang Zhang, et al. Appl Environ Microbiol. 2012 Feb;78(4):1081-1086. PMC3272991, F1

Caption: Glucose and xylose metabolism pathway in recombinant Saccharomyces cerevisiae. The key enzymes and the cofactor requirements that were identified in the central metabolism are shown. Abbreviations: XR, xylose reductase; XDH, xylitol dehydrogenase; XK, xylulokinase; G6P, glucose-6-phosphate; F6P, fructose-6-phosphate; F1,6P, fructose-1,6-bisphosphate; PPP, pentose phosphate pathway; GA3P, glyceraldehyde-3-phosphate; DHAP, dihydroxyacetone phosphate; AcCoA, acetylcoenzyme A; TCA, tricarboxylic acid cycle.
